A glycan

Properties
- Mass: 3537.2
- Composition: (Gal)4 (GlcNAc)6 (Man)3 (Neu5Ac)4

Name of this glycan: (Gal)4 (GlcNAc)6 (Man)3 (Neu5Ac)4
KEGG glycan G03739

Cross-references
- CCSD
- GlyTouCan: G44688UB
- JCGGDB: JCGG-STR010412
